Relations of Homo sapiens TELO2 in Comparative Toxicogenomics Database, through Pathway Commons

TELO2 is affected by 17beta-estradiol [PMID 16705744]; Arsenic [PMID 25304211]; FR900359 [PMID 37730182]; Nor-9-carboxy-delta9-THC [PMID 30521419]; acrylamide [PMID 32763439]; benzo[a]pyrene [PMID 27901495]; bisphenol A [PMID 31601247]; boron molecular entity [PMID 30684454]; cadmium atom [PMID 23369406, 24376830]; caffeine [PMID 35688186]; cisplatin [PMID 27392435]; coumarin [PMID 35688186]; genistein [PMID 16705744]; ivermectin [PMID 32959892]; metformin [PMID 32589349]; perfluorohexanesulfonic acid [PMID 25812627]; perfluorononanoic acid [PMID 25812627]; perfluorooctane-1-sulfonic acid [PMID 25812627, 37528559]; perfluorooctanoic acid [PMID 25812627]; pioglitazone [PMID 32589349]; sodium arsenite [PMID 34032870]; sunitinib [PMID 31533062]; valproic acid [PMID 25979313, 29154799].